Relations of Homo sapiens prostaglandin B2 in Recon X, through Pathway Commons
Pathway Commons derived these pairs by rule from the database's reactions. Any PMIDs belong to those reactions, and may not test the pair.

prostaglandin B2 is produced from prostaglandin C2 [PMID 234423, 11301410]; prostaglandin E2(1-) [PMID 11447235].
prostaglandin B2 is used to produce prostaglandin C2 [PMID 234423]; prostaglandin E2(1-) [PMID 11447235].